Organism: Homo sapiens
EC: 3.3.2.6, 3.4.11.4
Location: Cytoplasm
General function: Involved in binding
Specific function: Epoxide hydrolase that catalyzes the final step in the biosynthesis of the proinflammatory mediator leukotriene B4. Has also aminopeptidase activity.
Domains: Peptidase_M1 (PF01433), Leuk-A4-hydro_C (PF09127)

Reactions:
Leukotriene A4 + Water = Leukotriene B4 (experimental data; R03057)

Pathways:
Acetaminophen  Action Pathway (SMP00710); Acetylsalicylic Acid Action Pathway (SMP00083); Antipyrine Action Pathway (SMP00692); Antrafenine Action Pathway (SMP00693); Arachidonic Acid Metabolism (SMP00075); Arachidonic acid metabolism (map00590); Bromfenac Action Pathway (SMP00102); Carprofen Action Pathway (SMP00694); Celecoxib Action Pathway (SMP00096); Diclofenac Action Pathway (SMP00093); Diflunisal Action Pathway (SMP00289); Etodolac Action Pathway (SMP00084); Etoricoxib Action Pathway (SMP00695); Fenoprofen Action Pathway (SMP00696); Flurbiprofen Action Pathway (SMP00697); Ibuprofen Action Pathway (SMP00086); Indomethacin Action Pathway (SMP00104); Ketoprofen Action Pathway (SMP00085); Ketorolac Action Pathway (SMP00098); leukotriene B4 biosynthesis; Leukotriene C4 Synthesis Deficiency (SMP00353); Lornoxicam Action Pathway (SMP00700); Lumiracoxib Action Pathway (SMP00699); Magnesium salicylate Action Pathway (SMP00698); Mefenamic Acid Action Pathway (SMP00109); Meloxicam Action Pathway (SMP00106); Nabumetone Action Pathway (SMP00114); Naproxen Action Pathway (SMP00120); Nepafenac Action Pathway (SMP00702); Oxaprozin Action Pathway (SMP00113); Phenylbutazone Action Pathway (SMP00701); Piroxicam Action Pathway (SMP00077); Rofecoxib Action Pathway (SMP00087); Salicylate-sodium Action Pathway (SMP00708); Salicylic Acid Action Pathway (SMP00709); Salsalate Action Pathway (SMP00707); Sulindac Action Pathway (SMP00094); Suprofen Action Pathway (SMP00101); Tenoxicam Action Pathway (SMP00706); Tiaprofenic Acid Action Pathway (SMP00705); Tolmetin Action Pathway (SMP00704); Trisalicylate-choline Action Pathway (SMP00703); Valdecoxib Action Pathway (SMP00116)

Associated metabolites:
Leukotriene A4; Leukotriene B4; Water; 12-Keto-tetrahydro-leukotriene B4; Imidazole (PMID 17139284, 17016423); Tripeptide

Gene Ontology:
Biological process: response to zinc ion; proteolysis; inflammatory response; response to peptide hormone stimulus; leukotriene biosynthetic process; peptide catabolic process; Type I pneumocyte differentiation
Cellular component: cytosol; nucleus
Function: ion binding; cation binding; metal ion binding; binding; catalytic activity; hydrolase activity; transition metal ion binding; zinc ion binding; peptidase activity; peptidase activity, acting on l-amino acid peptides; metallopeptidase activity; hydrolase activity, acting on ether bonds; ether hydrolase activity; leukotriene-a4 hydrolase activity
Molecular function: metal ion binding; zinc ion binding; aminopeptidase activity; metalloendopeptidase activity; epoxide hydrolase activity; leukotriene-A4 hydrolase activity
Process: metabolic process; cellular metabolic process; organic acid metabolic process; oxoacid metabolic process; carboxylic acid metabolic process; monocarboxylic acid metabolic process; fatty acid metabolic process; macromolecule metabolic process; protein metabolic process; proteolysis; unsaturated fatty acid metabolic process; icosanoid metabolic process; leukotriene metabolic process; leukotriene biosynthetic process

References:
PMID 15489334, PMID 19608861, PMID 3654641, PMID 2821541, PMID 7628486, PMID 1897988, PMID 6490615, PMID 8615763, PMID 1975494, PMID 2244921, PMID 1881903, PMID 1516710, PMID 1357660, PMID 11175901, PMID 11675384

Protein: Leukotriene A-4 hydrolase (gene LTA4H, UniProt P09960, HMDBP01015, locus 12q22); also called LTA-4 hydrolase, Leukotriene A(4) hydrolase